Curated chemical-gene interactions, Comparative Toxicogenomics Database
Organism: Homo sapiens

Interactions in context:
- the compound binds to and results in increased activity of AHR protein (PMID 28186253)

Compound: 9-aminophenanthrene (MeSH C041014)
